MNXR159465: Oxidation of losartan to Losartan-M5 in hepatocytes

Reaction: losartan + H(+) + O2 + NADPH = NADP(+) + Losartan-M5 + H2O
Mass and charge balanced.

The same reaction in each source database:
- BiGG LSTNM5hr (Oxidation of losartan to Losartan-M5 in hepatocytes): H2O H2O + Nicotinamide adenine dinucleotide phosphate + Losartan-M5 = H+ + Nicotinamide adenine dinucleotide phosphate - reduced + O2 O2 + Losartan
